A compound

## Properties
Formula: C40H43ClN2O12
Exact mass: 778.2505
Mol weight: 779.22

## Pathways
Biosynthesis of enediyne antibiotics (map01059)
Metabolic pathways (map01100)
Biosynthesis of secondary metabolites (map01110)

This compound is Maduropeptin chromophore.
KEGG compound C21292
Also called: (-)-Maduropeptin chromophore

## Cross-references
PubChem: 318172272
